# rno-miR-200b-3p

Organism: Rattus norvegicus
Source: miRTarBase
Content: experimentally tested microRNA to target interactions; genes are those of the organism named

Repressed targets with strong evidence (3):
- Zeb2 (zinc finger E-box binding homeobox 2): Western blot; PMID 19167416, 18942116
- Zeb1 (zinc finger E-box binding homeobox 1): Western blot; In situ hybridization, qRT-PCR, Western blot; PMID 19167416, 22012804
- Reck (reversion-inducing-cysteine-rich protein with kazal motifs): Luciferase reporter assay, Western blotting, qRT-PCR (site CCUCUUAGCACCACACAGUAUUU); PMID 38686051
